atrazine chlorohydrolase
KEGG ortholog K05394
Symbol: atzA
EC: 3.8.1.8

[Reactions catalysed]
- Atrazine + H2O <=> Hydroxyatrazine + Hydrochloric acid (R05558)
- Deisopropyldeethylatrazine + H2O <=> 2-Chloro-4-hydroxy-6-amino-1,3,5-triazine + Ammonia (R05569)
- Melamine + H2O <=> Ammeline + Ammonia (R06968)

[Pathways]
- Atrazine degradation (map00791)
- Metabolic pathways (map01100)
- Microbial metabolism in diverse environments (map01120)

[Functional classification]
- Enzymes > 3. Hydrolases > 3.8  Acting on halide bonds > 3.8.1  In carbon-halide compounds > 3.8.1.8  atrazine chlorohydrolase

[Cross-references]
- GO: 0018788

[References]
- de Souza ML et al. Atrazine chlorohydrolase from Pseudomonas sp. strain ADP: gene sequence, enzyme purification, and protein characterization. J Bacteriol 178:4894-900 (1996) PMID:8759853
- Seffernick JL et al. Enzymatic degradation of chlorodiamino-s-triazine. Appl Environ Microbiol 68:4672-5 (2002) doi:10.1128/AEM.68.9.4672-4675.2002
